EC 3.6.1.44: oligosaccharide-diphosphodolichol diphosphatase (BRENDA)
Reaction: oligosaccharide-diphosphodolichol + H2O = oligosaccharide phosphate + dolichyl phosphate
Class: Hydrolases > Acting on acid anhydrides > In phosphorus-containing anhydrides
Synonyms: oligosaccharide-diphosphodolichol pyrophosphatase

Protein:
- Saccharomyces cerevisiae, Homo sapiens [Belard 1988, Massarweh 2016a, Massarweh 2016b]

Natural substrates and products:
- dolichyl diphosphate + H2O -> dolichyl phosphate + phosphate; Homo sapiens [Massarweh 2016b]
- oligosaccharide-diphosphodolichol + H2O -> oligosaccharide phosphate + dolichyl phosphate; Saccharomyces cerevisiae [Belard 1988]

Substrates and products:
- Glc2Man5GlcNAc2-diphosphodolichol + H2O -> Glc2Man5GlcNAc2-phosphate + dolichyl phosphate; Homo sapiens [Massarweh 2016a, Massarweh 2016b]
- Glc2Man9GlcNAc2-diphosphodolichol + H2O -> Glc2Man9GlcNAc2-phosphate + dolichyl phosphate; Homo sapiens [Massarweh 2016a]
- Glc3Man5GlcNAc2-diphosphodolichol + H2O -> Glc3Man5GlcNAc2-phosphate + dolichyl phosphate; Homo sapiens [Massarweh 2016a, Massarweh 2016b]
- Glc3Man9GlcNAc2-diphosphodolichol + H2O -> Glc3Man9GlcNAc2-phosphate + dolichyl phosphate; Homo sapiens [Massarweh 2016a]
- GlcMan5GlcNAc2-diphosphodolichol + H2O -> GlcMan5GlcNAc2-phosphate + dolichyl phosphate; Homo sapiens [Massarweh 2016a, Massarweh 2016b]
- GlcMan9GlcNAc2-diphosphodolichol + H2O -> GlcMan9GlcNAc2-phosphate + dolichyl phosphate; Homo sapiens [Massarweh 2016a]
- GlcNAc2-PP-solanesol + H2O -> GlcNAc2-phosphate + solanesyl phosphate; Homo sapiens [Massarweh 2016a]
- Man5GlcNAc2-diphosphodolichol + H2O -> Man5GlcNAc2-phosphate + dolichyl phosphate; Homo sapiens [Massarweh 2016a, Massarweh 2016b]
- Man7GlcNAc2-diphosphodolichol + H2O -> Man7GlcNAc2 phosphate + dolichyl phosphate; Homo sapiens [Massarweh 2016a]
- Man9GlcNAc2-diphosphodolichol + H2O -> Man9GlcNAc2-phosphate + dolichyl phosphate; Homo sapiens [Massarweh 2016a]
- oligosaccharide-diphosphodolichol + H2O -> oligosaccharide phosphate + dolichyl phosphate (oligosaccharide-diphosphodolichol from mouse splenocytes); Saccharomyces cerevisiae [Belard 1988]

Metals and ions:
- Ca2+ (150% activity compared to control, 10 mM); Saccharomyces cerevisiae [Belard 1988]
- Co2+ (activates); Homo sapiens [Massarweh 2016b]
- Co2+ (dependent on, 1 mM used in assay conditions); Homo sapiens [Massarweh 2016a]
- Mg2+ (113% activity compared to control, 10 mM); Saccharomyces cerevisiae [Belard 1988]
- Mn2+ (149.5% activity compared to control, 10 mM); Saccharomyces cerevisiae [Belard 1988]

Activators (+):
- Triton X-100 (6fold increase at 0.5%); Saccharomyces cerevisiae [Belard 1988]
- Triton X-114 (7fold increase at 0.5%); Saccharomyces cerevisiae [Belard 1988]

Inhibitors (-):
- not inhibited by NaF and EDTA; Homo sapiens [Massarweh 2016a]
- bacitracin (80% inhibition at 10 mM); Saccharomyces cerevisiae [Belard 1988]
- citronellyl diphosphate; Homo sapiens [Massarweh 2016a]
- diphosphate (total inhibition at 10 mM); Saccharomyces cerevisiae [Belard 1988]
- farnesyl diphosphate; Homo sapiens [Massarweh 2016a]
- geranyl diphosphate; Homo sapiens [Massarweh 2016a]
- geranylgeranyl diphosphate; Homo sapiens [Massarweh 2016a]
- GlcNAc-diphosphosolanesol; Homo sapiens [Massarweh 2016a]
- GlcNAc2-diphosphosolanesol; Homo sapiens [Massarweh 2016a]
- Hg2+; Homo sapiens [Massarweh 2016a]
- isopentenyl diphosphate; Homo sapiens [Massarweh 2016a]
- NAD+ (total inhibition at 10 mM); Saccharomyces cerevisiae [Belard 1988]
- phosphate (35% inhibition at 10 mM); Saccharomyces cerevisiae [Belard 1988]
- solanesol; Homo sapiens [Massarweh 2016a]
- solanesyl diphosphate; Homo sapiens [Massarweh 2016a]
- solanesyl phosphate; Homo sapiens [Massarweh 2016a]
- vanadate; Homo sapiens [Massarweh 2016a]

IC50:
- 0.0005 mM for GlcNAc2-diphosphosolanesol (at pH 5.5 and 37°C); Homo sapiens [Massarweh 2016a]
- 0.0012 mM for GlcNAc-diphosphosolanesol (at pH 5.5 and 37°C); Homo sapiens [Massarweh 2016a]
- 0.0047 mM for solanesyl diphosphate (at pH 5.5 and 37°C); Homo sapiens [Massarweh 2016a]
- 0.0078 mM for solanesyl phosphate (at pH 5.5 and 37°C); Homo sapiens [Massarweh 2016a]
- 0.033 mM for solanesol (at pH 5.5 and 37°C); Homo sapiens [Massarweh 2016a]

Localisation:
- Golgi apparatus; Homo sapiens [Massarweh 2016a, Massarweh 2016b]
- microsome; Saccharomyces cerevisiae, Homo sapiens [Belard 1988, Massarweh 2016b]

Source tissue:
- Hep-G2 cell; Homo sapiens [Massarweh 2016a, Massarweh 2016b]
- liver; Homo sapiens [Massarweh 2016b]

pH optimum:
- 7-7.5 (no activity above pH 9.0); Saccharomyces cerevisiae [Belard 1988]

Temperature optimum:
- 30-35 °C (no activity at 0°C); Saccharomyces cerevisiae [Belard 1988]

pH stability:
- 7-7.5; Saccharomyces cerevisiae [Belard 1988]

Thermal stability:
- 50 °C (preincubation for 10 min, half-life at 62°C 1 hour, activity lost after incubation at 70°C); Saccharomyces cerevisiae [Belard 1988]

Names used:
- DLO diphosphatase; Homo sapiens [Massarweh 2016a, Massarweh 2016b]
- DLODP; Homo sapiens [Massarweh 2016a, Massarweh 2016b]
- oligosaccharide diphosphodolichol diphosphatase; Homo sapiens [Massarweh 2016b]
- oligosaccharide-diphosphodolichol diphosphatase; Homo sapiens [Massarweh 2016a]

References:
[Belard 1988] Belard, M.; Cacan, R.; Verbert,A. Characterization of an oligosaccharide-pyrophosphodolichol pyrophosphatase activity in yeast (1988), Biochem. J., 255, 235-242.
[Massarweh 2016a] Massarweh, A.; Bosco, M.; Iatmanen-Harbi, S.; Tessier, C.; Auberger, N.; Busca, P.; Chantret, I.; Gravier-Pelletier, C.; Moore, S.E. Demonstration of an oligosaccharide-diphosphodolichol diphosphatase activity whose subcellular localization is different than those of dolichyl-phosphate-dependent enzymes of the dolichol cycle (2016), J. Lipid Res., 57, 1029-1042 .
[Massarweh 2016b] Massarweh, A.; Bosco, M.; Iatmanen-Harbi, S.; Tessier, C.; Amana, L.; Busca, P.; Chantret, I.; Gravier-Pelletier, C.; Moore, S.E. Brefeldin A promotes the appearance of oligosaccharyl phosphates derived from Glc3Man9GlcNAc2-PP-dolichol within the endomembrane system of HepG2 cells (2016), J. Lipid Res., 57, 1477-1491 .